Organism: Arabidopsis thaliana
Source: PlantGSEA

Genes (13):
- TCH2 (EF hand calcium-binding protein family)
- COR47 (cold-regulated 47)
- ERD10 (Dehydrin family protein)
- AtLEA4-1 (Late embryogenesis abundant protein, group 1 protein)
- COR15B (cold regulated 15b)
- RAB18
- ALDH3I1 (aldehyde dehydrogenase 3I1)
- DR4 (drought-repressed 4)
- ERD7 (Senescence/dehydration-associated protein-like protein)
- COR413IM1 (COLD REGULATED 314 INNER MEMBRANE 1)
- LEA14 (Late embryogenesis abundant protein)
- RD20 (Caleosin-related family protein)
- COR15A (cold-regulated 15a)

Set: EFETOVA_ABA_DROUGHT_DN
Down-regulated-ABA- and drought responsive genes (Table S1 PubmedID:17827272)
Collection: Literature
